Candidate Homo sapiens genes, from OCR of the figure and alias matching: BAK1

Caption: Microbial consortia modulating plant secondary metabolism in Arabidopsis as a model system. Binding of flg22 to the receptor FLS2 promotes its association with co-receptors BAK1 and BKK1, leading to their phosphorylation. This in turn induces phosphorylation of BIK1, which then dissociates from receptor complex. Released BIK1 results in calcium spike and subsequent ROS burst. The ROS burst activates the MAPK cascades ultimately stimulating the transcription factors that drive the expression of genes involved in secondary metabolite biosynthesis. In parallel, MAPK signaling also engages hormone pathways, which modulate transcription factors activity indirectly by promoting the degradation of repressor proteins bound to them. Similarly, chitin perception occurs through the CERK1 receptor which interacts with BIK1 but not with BAK1 triggering a downstream signaling cascade
Paper: Microbial elicitors to metabolic reprogramming: an integrative model of plant-microbe interactions. Dulali Bala Hembram, et al. Front Microbiol. 2026 Apr 28;17(NA). PMC13161664, F6
Pathway figure: Microbial consortia modulating plant secondary metabolism in Arabidopsis as a model system
